Pathway figure: Molecular inference for induction of phenylalanine, tryptamine and tyrosine pathways that lead to the production of defence-associated hormones and metabolites in wheat following F
Paper: The Fusarium crown rot pathogen Fusarium pseudograminearum triggers a suite of transcriptional and metabolic changes in bread wheat (Triticum aestivum L.). Jonathan J. Powell, et al. Ann Bot. 2017 Mar;119(5):853-867. PMC5604588, F1

Caption: Molecular inference for induction of phenylalanine, tryptamine and tyrosine pathways that lead to the production of defence-associated hormones and metabolites in wheat following F. pseudograminearum infection in wheat. The phenylalanine, tyrosine and tryptophan biosynthesis pathway (retrieved from KEGG) denoting Fusarium responsive genes encoding enzymes functioning within the pathway. Filled arrows denote up-regulated genes and open arrows denote down-regulated genes. Underlined compound names indicate metabolites which were detected in this study using LC-MS.
